PCDHA6: pathway-derived functional interactions
Reactome functional interaction network. Organism: Homo sapiens.

- PCDHA6 is acted on by [catalysis, same complex, shared input] CTNNB1.
- PCDHA6 is functionally linked, without direction, to [same complex, shared input] ACTA1, ACTA2, ACTB, ACTBL2, ACTC1, ACTG1, ACTG2, CTNNA2.
- PCDHA6 is functionally linked, without direction, to [same complex] CTNNA1, CTNNA3, CTNNAL1.
- PCDHA6 is functionally linked, without direction, to [shared input] CDH1, CDH10, CDH11, CDH12, CDH13, CDH15, CDH16, CDH17, CDH18, CDH19, CDH20, CDH22, CDH23, CDH24, CDH3, CDH4, CDH5, CDH6, CDH7, CDH8, CDH9, CDHR1, CDHR2, CELSR1, CELSR2, CELSR3, DCHS1, FAT1, FAT2, PCDH1, PCDH10, PCDH11X, PCDH11Y, PCDH12, PCDH15, PCDH20, PCDH7, PCDH8, PCDH9, PCDHA1, PCDHA10, PCDHA11, PCDHA12, PCDHA13, PCDHA2, PCDHA3, PCDHA4, PCDHA5, PCDHA7, PCDHA8, PCDHA9, PCDHAC1, PCDHAC2, PCDHB1, PCDHB10, PCDHB11, PCDHB12, PCDHB13, PCDHB14, PCDHB15, PCDHB16, PCDHB2, PCDHB3, PCDHB4, PCDHB5, PCDHB6, PCDHB7, PCDHB8, PCDHGA1, PCDHGA10, PCDHGA11, PCDHGA12, PCDHGA2, PCDHGA3, PCDHGA5, PCDHGA6, PCDHGA7, PCDHGA8, PCDHGB1, PCDHGB2, PCDHGB4, PCDHGB6, PCDHGB7, PCDHGC3, PCDHGC4, PCDHGC5.